Pathway figure: Schematic representation of the proposed hypothesis for Hcy-induced cerebrovascular remodeling in mouse brain endothelial cells
Paper: Activation of GABA-A Receptor Ameliorates Homocysteine-Induced MMP-9 Activation by ERK Pathway. NEETU TYAGI, et al. J Cell Physiol. ;220(1):257-266. PMC2811271, F10

Caption: Schematic representation of the proposed hypothesis for Hcy-induced cerebrovascular remodeling in mouse brain endothelial cells. At pathologically high levels (100 μM) of Hcy induces oxidative stress, in part, by decreasing TRX and increasing NOX-4 expression levels, and decreasing NO bioavailability. This leads to activation of MMP-9 via ERK-1/2 signaling pathway and by partial inhibition of GABA-A receptor. This is confirmed by an effect of GABA-A receptor agonist, muscimol, which ameliorates Hcy-induced oxidative stress, NO production, and MMP-9 activity/expression, in part by dephosphorylation of ERK.
